Pathway: CTP biosynthesis via de novo pathway
Organism: Rickettsia peacockii (strain Rustic)

Class: Pyrimidine metabolism

Sub-pathway: CTP from UDP
Step 2 of 2: CTP synthase, gene pyrG (RPR_05935), UniProt C4K2E0, EC 6.3.4.2
  UTP + L-glutamine + ATP + H2O = CTP + L-glutamate + ADP + phosphate + 2 H(+) [RHEA:26426]
  L-glutamine + H2O = L-glutamate + NH4(+) [RHEA:15889]
  UTP + NH4(+) + ATP = CTP + ADP + phosphate + 2 H(+) [RHEA:16597]
  Regulation: Allosterically activated by GTP, when glutamine is the substrate; GTP has no effect on the reaction when ammonia is the substrate. The allosteric effector GTP functions by stabilizing the protein conformation that binds the tetrahedral intermediate(s) formed during glutamine hydrolysis. Inhibited by the product CTP, via allosteric rather than competitive inhibition.
  Function: Catalyzes the ATP-dependent amination of UTP to CTP with either L-glutamine or ammonia as the source of nitrogen. Regulates intracellular CTP levels through interactions with the four ribonucleotide triphosphates.
  Evidence for the pathway: by sequence model
